SynGO synapse annotation of Ctnnd1
GO-CAM causal activity model. Organism: Rattus norvegicus.
Rationale: Electron microscopy of the CA1 and CA3 regions using peroxidase-based staining of catenin delta/p120catenin, indicates expression in the presynaptic compartment, associated with the active zone region. Antibody info: 'Two monoclonal anti- bodies (mAbs) raised against p120ctn were used. mAb pp120 has been raised against p120ctn carboxyl-terminal amino acids 790-911 and recognizes all known p120ctn isoforms. mAb 6H11 was raised against the amino-terminal region of p120ctn, amino acids 8-349, and recognizes spe- cifically isoforms 1 and 2 of p120ctn'.. Experimental description: Immunoelectron microscopy Adult rats were transcardially perfused with 4% parafor- maldehyde/0.1% glutaraldehyde in 0.1 M phosphate buffer (pH 7.4). Brains were dissected and immersed in the fixative solution for 3 h. Vibratome sections were cut in the coronal plane and collected in PBS.
Gene products: Ctnnd1

Annotated activities:
1. activity of Ctnnd1 [PMID 12727444]
   occurs in: presynaptic active zone cytoplasmic component (part of glutamatergic synapse (part of cerebellum)) [PMID 12727444]

2. activity of Ctnnd1 [PMID 12727444]
   occurs in: presynaptic active zone cytoplasmic component (part of hippocampal mossy fiber to CA3 synapse) [PMID 12727444]

3. activity of Ctnnd1 [PMID 12727444]
   occurs in: presynaptic active zone cytoplasmic component (part of Schaffer collateral - CA1 synapse) [PMID 12727444]

4. activity of Ctnnd1 [PMID 12727444]
   occurs in: presynaptic active zone cytoplasmic component (part of glutamatergic synapse (part of hippocampal formation)) [PMID 12727444]